TYW5 (Homo sapiens): relations recorded in Comparative Toxicogenomics Database
Pathway Commons computed the links between genes from records about chemicals. Many just mean that two genes share a chemical or a treatment in the cited papers.

TYW5 has its expression controlled by INS [PMID 28628672]; NOG [PMID 27188386].
TYW5 is affected by 2-palmitoylglycerol [PMID 37199045]; 3-isobutyl-1-methyl-7H-xanthine [PMID 28628672]; 4,4'-sulfonyldiphenol [PMID 28628672]; Arsenic [PMID 25304211]; Lactic Acid [PMID 30851411]; N(alpha)-methyl-L-tryptophan [PMID 31054353]; Salinomycin [PMID 19682730]; all-trans-retinoic acid [PMID 23724009]; benzo[a]pyrene [PMID 21839799, 22316170]; butanal [PMID 26079696]; cyclosporin A [PMID 20106945]; cylindrospermopsin [PMID 24921660]; dexamethasone [PMID 28628672]; dorsomorphin [PMID 27188386]; indometacin [PMID 28628672]; ivermectin [PMID 32959892]; methyl methanesulfonate [PMID 23649840, 26011545]; perfluorononanoic acid [PMID 32588087]; sodium arsenite [PMID 28595984, 34032870]; sunitinib [PMID 31533062]; testosterone [PMID 33359661]; valproic acid [PMID 23179753, 24383497, 26272509, 27188386, 29154799].